2-deoxy-scyllo-inosose synthase
EC 4.2.3.124
Class: Lyases > Carbon-oxygen lyases > Acting on phosphates
Systematic name: D-glucose-6-phosphate phosphate-lyase (2-deoxy-L-scyllo-inosose-forming)
Also called: btrC (gene name); neoC (gene name); kanC (gene name)

[Reaction]
- D-glucose 6-phosphate = 2-deoxy-L-scyllo-inosose + phosphate

[Reactions in KEGG]
- D-Glucose 6-phosphate <=> 2-Deoxy-scyllo-inosose + Orthophosphate (R08617)

[Substrates]
- D-glucose 6-phosphate

[Products]
- 2-deoxy-L-scyllo-inosose; phosphate

[Pathways]
- Neomycin, kanamycin and gentamicin biosynthesis (map00524)
- Biosynthesis of secondary metabolites (map01110)

[Comment]
- Requires Co2+ [2]. Involved in the biosynthetic pathways of several clinically important aminocyclitol antibiotics, including kanamycin, butirosin, neomycin and ribostamycin. Requires an NAD+ cofactor, which is transiently reduced during the reaction [1,4]. The enzyme from the bacterium Bacillus circulans forms a complex with the glutamine amidotransferase subunit of pyridoxal 5'-phosphate synthase (EC 4.3.3.6), which appears to stabilize the complex [6,7].

[Orthologs]
- 2-deoxy-scyllo-inosose synthase (btrC, neoC, K13546)

[History]
- EC 4.2.3.124 created 2012

[References]
- Kudo F et al. Kinetic isotope effect and reaction mechanism of 2-deoxy-scyllo-inosose synthase  derived from butirosin-producing Bacillus circulans. J Antibiot (Tokyo) 50:424-8 (1997) PMID:9207913
- Kudo F et al. Purification and characterization of 2-deoxy-scyllo-inosose synthase derived from Bacillus circulans. A crucial carbocyclization enzyme in the biosynthesis of 2-deoxystreptamine-containing aminoglycoside antibiotics. J Antibiot (Tokyo) 52:81-8 (1999) PMID:10344560
- Kudo F et al. Molecular cloning of the gene for the key carbocycle-forming enzyme in the biosynthesis of 2-deoxystreptamine-containing aminocyclitol antibiotics and its comparison with dehydroquinate synthase. J Antibiot (Tokyo) 52:559-71 (1999) PMID:10470681
- Huang Z et al. Stereospecificity of hydride transfer in NAD+-catalyzed 2-deoxy-scyllo-inosose synthase, the key enzyme in the biosynthesis of 2-deoxystreptamine-containing aminocyclitol antibiotics. Bioorg Chem 33:82-9 (2005) PMID:15788164
- Thuy ML et al. Expression of 2-deoxy-scyllo-inosose synthase (kanA) from kanamycin gene cluster  in Streptomyces lividans. Biotechnol Lett 27:465-70 (2005) PMID:15928851
- Tamegai H et al. Significance of the 20-kDa subunit of heterodimeric 2-deoxy-scyllo-inosose synthase for the biosynthesis of butirosin antibiotics in Bacillus circulans. Biosci Biotechnol Biochem 66:1538-45 (2002) PMID:12224638
- Tamegai H et al. Roles of a 20 kDa protein associated with a carbocycle-forming enzyme involved in aminoglycoside biosynthesis in primary and secondary metabolism. Biosci Biotechnol Biochem 74:1215-9 (2010) PMID:20530911
